CDHR2 (Homo sapiens): relations recorded in Comparative Toxicogenomics Database

CDHR2 is affected by N(alpha)-methyl-L-tryptophan [PMID 31054353]; Resveratrol [PMID 23557933]; aflatoxin B1 [PMID 32234424]; benzo[a]pyrene [PMID 27901495, 32234424]; benzo[e]pyrene [PMID 30157460]; cyclosporin A [PMID 20106945, 25562108, 27989131]; methapyrilene [PMID 30157460]; niclosamide [PMID 36318118].